Insights into Gemcitabine Resistance and the Potential for Therapeutic Monitoring
Insights into Gemcitabine Resistance and the Potential for Therapeutic Monitoring. Teklab Gebregiworgis, et al. Metabolomics. 2018 Nov 27;14(12):156-156. PMC6620022, Figure 1

(A) PCA scores plot generated from 1D 1H NMR spectra from cell lysates of wild type T3M4 cells (WT, n=8), WT cells treated with 10 nM of gemcitabine (WT+, n=9), gemcitabine-resistant (GemR, n=10) cells, and GemR cells treated with 10 nM of gemcitabine (GemR+, n=8). Please see and for explanation of excluded outliers. The ellipses correspond to 95% confidence intervals for a normal distribution. (B) Metabolic tree diagram generated from the PCA score plots. The number at each node is the p-value calculated from the Mahalanobis distance between each group. The coloring is identical to the PCA scores plot. (C) Back-scaled loadings plot generated from a validated OPLS-DA model (R2 0.99, Q2 0.90, CV-ANOVA p-value 7.94 × 10−7, permutation test p-value 0) comparing the WT and WT+ 1D 1H NMR datasets. Positive peaks indicate an increase in WT+ and negative peaks are a decrease in WT+. (D) Metabolic pathway summarizing the key metabolite differences between WT and WT+ as determined from the OPLS-DA back-scaled loadings plot in C. An up arrow indicates an increase in the metabolite in WT+ and a down arrow indicates a decrease in the metabolite in WT+. (E) Back-scaled loadings plot generated from a validated OPLS-DA model (R2 0.99, Q2 0.96, CV-ANOVA p-value 2.52 X 10−7, permutation test p-value 0) comparing the WT and GemR 1D 1H NMR datasets. Positive peaks indicate an increase in GemR and negative peaks are a decrease in GemR (F) Metabolic pathway summarizing the key metabolite differences between WT and GemR as determined from the OPLS-DA back-scaled loadings plot in E. An up arrow indicates an increase in the metabolite in Gem R and a down arrow indicates a decrease in the metabolite in GemR. The metabolite labeling in the OPLS-DA back-scaled loadings plots in C and E are numbered as follows: 1, branched chain amino acids (leucine, isoleucine, valine); 2, lactate; 3, alanine; 4, acetate; 5, glutamate; 6, glutamine; 7,glutathione; 8,malate; 9,aspartate; 10, creatinine; 11, creatinine phosphate; 12, glycerophosphocholine; 13, taurine, 14, glycine, 15, myo-inositol 16, AXP (AMP, ADP, and ATP).

Candidate Homo sapiens genes, from OCR of the figure and alias matching: MAL
